# G-protein coupled bile acid receptor 1 (GPBAR1, UniProt Q8TDU6)

Organism: Homo sapiens

## Function
Receptor for bile acid. Bile acid-binding induces its internalization, activation of extracellular signal-regulated kinase and intracellular cAMP production. May be involved in the suppression of macrophage functions by bile acids

## Regulation
Bile Acid  activates (+) G-protein coupled bile acid receptor 1
G-protein coupled bile acid receptor 1 activates (+) Glucagon-like peptide 1